Pathway: tRNA-queuosine biosynthesis
Organism: Shewanella sp. (strain ANA-3)

Class: tRNA modification

Member: S-adenosylmethionine:tRNA ribosyltransferase-isomerase, gene queA (Shewana3_1434), UniProt A0KV49, EC 2.4.99.17
  7-aminomethyl-7-carbaguanosine(34) in tRNA + S-adenosyl-L-methionine = epoxyqueuosine(34) in tRNA + adenine + L-methionine + 2 H(+) [RHEA:32155]
  Location: Cytoplasm
  Evidence for the pathway: by sequence model
Member: Queuine tRNA-ribosyltransferase, gene tgt (Shewana3_1435), UniProt A0KV50, EC 2.4.2.29
  7-aminomethyl-7-carbaguanine + guanosine(34) in tRNA = 7-aminomethyl-7-carbaguanosine(34) in tRNA + guanine [RHEA:24104]
  Cofactors: Zn(2+)
  Function: Catalyzes the base-exchange of a guanine (G) residue with the queuine precursor 7-aminomethyl-7-deazaguanine (PreQ1) at position 34 (anticodon wobble position) in tRNAs with GU(N) anticodons (tRNA-Asp, -Asn, -His and -Tyr). Catalysis occurs through a double-displacement mechanism. The nucleophile active site attacks the C1' of nucleotide 34 to detach the guanine base from the RNA, forming a covalent enzyme-RNA intermediate. The proton acceptor active site deprotonates the incoming PreQ1, allowing a nucleophilic attack on the C1' of the ribose to form the product. After dissociation, two additional enzymatic reactions on the tRNA convert PreQ1 to queuine (Q), resulting in the hypermodified nucleoside queuosine (7-(((4,5-cis-dihydroxy-2-cyclopenten-1-yl)amino)methyl)-7-deazaguanosine).
  Evidence for the pathway: by sequence model
